Pathway figure: Norepinephrine Inhibits Lipopolysaccharide-Stimulated TNFA but Not Oxylipin Induction in n-3/n-6 PUFA-Enriched Cultures of Circumventricular Organs
Paper: Norepinephrine Inhibits Lipopolysaccharide-Stimulated TNF-α but Not Oxylipin Induction in n-3/n-6 PUFA-Enriched Cultures of Circumventricular Organs. Fabian Johannes Pflieger, et al. Int J Mol Sci. 2022 Aug;23(15):8745. PMC9368774, F5
Automatic matches of the figure's words to Homo sapiens gene names (unchecked): PTGS2, EPHX2, LOX, ALOX5, ALOX15

Caption: Summary of results and lipid mediator metabolism pathways in lipopolysaccharide (LPS)-stimulated CVO cultures: simplified pathway models of polyunsaturated fatty acids’ (PUFA) metabolism with literature-based “checkpoint” enzymes; n-6 fatty acids (linoleic acid, yellow; arachidonic acid, red) and n-3 fatty acids (eicosapentaenoic acid, green; docosahexaenoic acid, blue) are metabolized by the same enzymes: cyclooxygenases (COX), lipoxygenases (LOX), cytochrome P450 monoxygenases (CYP450), and epoxide hydrolase 2 (Ephx2). Other pathway enzymes are not displayed for better visualization. Increased or decreased levels of metabolites in supernatants or cells’ mRNA expression of enzymes are displayed by arrows (increased ↑, decreased ↓). Substrates (fatty acids) and enzymes not measured by us are visualized in color (fatty acids) or in italic with an asterisk (*). Colored lines depict metabolic pathways via enzymes to produce oxylipins from their substrates. Sensory circumventricular organ (sCVO)-derived primary cell cultures were pre-incubated with PUFA (each 50 µmol/L). LPS-induced (10 µg/mL) inflammatory stimulation of cell cultures for 4 h induced mRNA expression of COX-2 and decreased mRNA expression of Ephx2. ALOX15 expression was not affected by LPS stimulation. Enzymes’ activity led to altered release of lipid metabolites into supernatants, as depicted by arrows. Arachidonic acid-derived metabolites were elevated in LPS-stimulated samples: 15-HETE (hydroxy-eicosatetraenoic acid); 8,15-DiHETE (dihydroxy-eicosatetraenoic acid), 15-OxoETE (oxo-eicosatetraenoic acid); 5-OxoETE; 11,12-DHET (dihydroxy-eicosatrienoic acid); 14,15-DHET; 15d-PGJ2 (15-Deoxy-Delta-12,14-prostaglandin-J2). The arachidonic acid metabolite 18-HETE was reduced in LPS-stimulated samples when compared to controls. Linoleic acid metabolites were increased in supernatants by LPS: 13-HODE (hydroxy-octadecadienoic acid); 9,10-DiHOME (dihydroxy-octadecenoic acid); 12,13-DiHOME. Eicosapentaenoic acid metabolites LXA5 (Lipoxin A5) and 18-HEPE (hydroxy-eicosapentaenoic acid) were elevated in supernatants of LPS-stimulated cells, whereas 8-HEPE, 9-HEPE, and 12-HEPE levels were reduced due to LPS stimulation versus controls. Docosahexaenoic-derived NPD1 (neuroprotectin D1) was observed to be increased by LPS stimulation. Metabolic pathways are visualized according to [,,].
